NME3 (non-metastatic cells 3, protein expressed in)
Signalling relations curated in SPIKE. Organism: Homo sapiens.

- Interacts with: NME1 (IP) [PMID 16189514, 16713569]; PHLDA3 (Y2H) [PMID 17145710, 17353931]; NME2 (IP) [PMID 16169070, 16713569]; UBQLN4 (IP) [PMID 16713569]; SGTA (IP) [PMID 16189514, 16713569]